Industrial Waste
Mus musculus, Comparative Toxicogenomics Database, MeSH D007220

Industrial Waste results in increased expression of protein:
- Acta2, Ccl11, Cxcl10, Il5, Mmp9, Nox4, Snai1, Tgfb1 (PMID 30641074)

Industrial Waste results in decreased expression of mRNA:
- Csf1, Cybb, Ifng, Il1b, Nos2 (PMID 21396992)

Industrial Waste affects the expression of mRNA:
- Cyp2a5, Mt1 (PMID 26229098)

Interactions in context:
- [Industrial Waste co-treated with Lipopolysaccharides] results in increased expression of ARG2 mRNA (PMID 32339640)
- [[Industrial Waste results in increased abundance of Water Pollutants] which co-treated with naphthenic acid] results in decreased expression of CCL3 mRNA (PMID 21940034)
- Ozone inhibits the reaction [[[Industrial Waste results in increased abundance of Water Pollutants] which co-treated with naphthenic acid] results in decreased expression of CCL3 mRNA] (PMID 21940034)
- [[Industrial Waste results in increased abundance of Water Pollutants] which co-treated with naphthenic acid] results in decreased expression of CCL4 mRNA (PMID 21940034)
- Ozone inhibits the reaction [[[Industrial Waste results in increased abundance of Water Pollutants] which co-treated with naphthenic acid] results in decreased expression of CCL4 mRNA] (PMID 21940034)
- [[Industrial Waste results in increased abundance of Water Pollutants] which co-treated with naphthenic acid] results in decreased expression of CSF1 mRNA (PMID 21940034)
- Ozone inhibits the reaction [[[Industrial Waste results in increased abundance of Water Pollutants] which co-treated with naphthenic acid] results in decreased expression of CSF1 mRNA] (PMID 21940034)
- [Industrial Waste co-treated with Lipopolysaccharides] results in increased expression of GADD45 mRNA (PMID 32339640)
- [Industrial Waste co-treated with Lipopolysaccharides] results in increased expression of HMOX1 mRNA (PMID 32339640)
- Industrial Waste inhibits the reaction [[Lipopolysaccharides co-treated with IFNG protein] results in increased abundance of Nitrites] (PMID 21396992)
- Industrial Waste inhibits the reaction [[Lipopolysaccharides co-treated with IFNG protein] results in increased expression of IL10 mRNA] (PMID 21396992)
- Industrial Waste inhibits the reaction [[Lipopolysaccharides co-treated with IFNG protein] results in increased expression of IL1B mRNA] (PMID 21396992)
- Industrial Waste inhibits the reaction [[Lipopolysaccharides co-treated with IFNG protein] results in increased expression of NOS2 mRNA] (PMID 21396992)
- [[Industrial Waste results in increased abundance of Water Pollutants] which co-treated with naphthenic acid] inhibits the reaction [[Lipopolysaccharides co-treated with IFNG] results in increased expression of NOS1 mRNA] (PMID 21940034)
- [[Industrial Waste results in increased abundance of Water Pollutants] which co-treated with naphthenic acid] results in decreased expression of IFNG mRNA (PMID 21940034)
- Ozone inhibits the reaction [[[Industrial Waste results in increased abundance of Water Pollutants] which co-treated with naphthenic acid] inhibits the reaction [[Lipopolysaccharides co-treated with IFNG] results in increased expression of NOS1 mRNA]] (PMID 21940034)
- Ozone inhibits the reaction [[[Industrial Waste results in increased abundance of Water Pollutants] which co-treated with naphthenic acid] results in decreased expression of IFNG mRNA] (PMID 21940034)
- [[Industrial Waste results in increased abundance of Water Pollutants] which co-treated with naphthenic acid] results in decreased expression of IL1 mRNA (PMID 21940034)
- Ozone inhibits the reaction [[[Industrial Waste results in increased abundance of Water Pollutants] which co-treated with naphthenic acid] results in decreased expression of IL1 mRNA] (PMID 21940034)
- [[Industrial Waste results in increased abundance of Water Pollutants] which co-treated with naphthenic acid] results in decreased expression of IL12B mRNA (PMID 21940034)
- Ozone inhibits the reaction [[[Industrial Waste results in increased abundance of Water Pollutants] which co-treated with naphthenic acid] results in decreased expression of IL12B mRNA] (PMID 21940034)
- [Industrial Waste co-treated with Lipopolysaccharides] results in increased expression of IL1B mRNA (PMID 32339640)
- Industrial Waste inhibits the reaction [Lipopolysaccharides results in increased expression of IL1B mRNA] (PMID 21396992)
- Industrial Waste inhibits the reaction [Lipopolysaccharides results in increased expression of IL6 mRNA] (PMID 21396992)
- [[Industrial Waste results in increased abundance of Water Pollutants] which co-treated with naphthenic acid] results in decreased expression of IL6 mRNA (PMID 21940034)
- Ozone inhibits the reaction [[[Industrial Waste results in increased abundance of Water Pollutants] which co-treated with naphthenic acid] results in decreased expression of IL6 mRNA] (PMID 21940034)
- [Industrial Waste co-treated with Lipopolysaccharides] affects the expression of NOS2 mRNA (PMID 32339640)
- [Industrial Waste co-treated with Lipopolysaccharides] results in decreased expression of NOS2 protein (PMID 32339640)
- Industrial Waste inhibits the reaction [Lipopolysaccharides results in increased expression of NOS2 protein] (PMID 32339640)
- [[Industrial Waste results in increased abundance of Water Pollutants] which co-treated with naphthenic acid] results in decreased expression of P47PHOX mRNA (PMID 21940034)
- [[Industrial Waste results in increased abundance of Water Pollutants] which co-treated with naphthenic acid] results in decreased expression of P67PHOX mRNA (PMID 21940034)
- [Industrial Waste co-treated with Lipopolysaccharides] results in increased expression of TGFB1 mRNA (PMID 32339640)
- [Industrial Waste co-treated with Lipopolysaccharides] affects the expression of TNF mRNA (PMID 32339640)
- [[Industrial Waste results in increased abundance of Water Pollutants] which co-treated with naphthenic acid] results in decreased expression of TNF mRNA (PMID 21940034)
- [[Industrial Waste results in increased abundance of Water Pollutants] which co-treated with naphthenic acid] results in increased expression of TNF mRNA (PMID 21940034)
- Ozone inhibits the reaction [[[Industrial Waste results in increased abundance of Water Pollutants] which co-treated with naphthenic acid] results in decreased expression of TNF mRNA] (PMID 21940034)
- Ozone inhibits the reaction [[[Industrial Waste results in increased abundance of Water Pollutants] which co-treated with naphthenic acid] results in increased expression of TNF mRNA] (PMID 21940034)

Effects on cell and tissue processes:
- [[Industrial Waste results in increased abundance of Water Pollutants] which co-treated with naphthenic acid] promotes the reaction [[Lipopolysaccharides co-treated with IFNG] results in increased nitric oxide biosynthetic process], in Bone Marrow, Macrophages (PMID 21940034)
- Ozone inhibits the reaction [[[Industrial Waste results in increased abundance of Water Pollutants] which co-treated with naphthenic acid] promotes the reaction [[Lipopolysaccharides co-treated with IFNG] results in increased nitric oxide biosynthetic process]], in Bone Marrow, Macrophages (PMID 21940034)
- [[Industrial Waste results in increased abundance of Water Pollutants] which co-treated with naphthenic acid] results in decreased phagocytosis, in Bone Marrow, Macrophages (PMID 21940034)
- Ozone inhibits the reaction [[[Industrial Waste results in increased abundance of Water Pollutants] which co-treated with naphthenic acid] results in decreased phagocytosis], in Bone Marrow, Macrophages (PMID 21940034)
- [Industrial Waste co-treated with Lipopolysaccharides] results in increased positive regulation of arginase activity, in RAW 264.7 Cells (PMID 32339640)
- bafilomycin A1 inhibits the reaction [Industrial Waste results in increased positive regulation of cell death], in Macrophages, Cell Line (PMID 25735930)
- Carbon Dioxide inhibits the reaction [Industrial Waste results in increased positive regulation of cell death], in Macrophages, Cell Line (PMID 25735930)
- Cytochalasin D inhibits the reaction [Industrial Waste results in increased positive regulation of cell death], in Macrophages, Cell Line (PMID 25735930)
- [Industrial Waste co-treated with Lipopolysaccharides] results in increased positive regulation of cell death, in RAW 264.7 Cells (PMID 32339640)
- Industrial Waste results in increased positive regulation of cell death, in Macrophages, Cell Line (PMID 25735930)
- Industrial Waste results in increased positive regulation of epithelial to mesenchymal transition, in Bronchi, Epithelium (PMID 30641074)
- Industrial Waste results in increased positive regulation of response to drug, in Bronchi (PMID 30641074)
- [Industrial Waste results in increased positive regulation of response to drug] which results in increased susceptibility to Methacholine Chloride, in Bronchi (PMID 30641074)
- Industrial Waste results in increased positive regulation of tissue remodeling, in Bronchi (PMID 30641074)
- Ozone inhibits the reaction [[[Industrial Waste results in increased abundance of Water Pollutants] which co-treated with naphthenic acid] promotes the reaction [[Lipopolysaccharides co-treated with IFNG] results in increased reactive oxygen species biosynthetic process]], in Bone Marrow, Macrophages (PMID 21940034)
